SLC24A2 (Homo sapiens): relations recorded in Recon X
These relations were computed from reaction records, so a cited paper may support only one of the underlying steps.

SLC24A2 catalyses a step that follows the step catalysed by ADA [PMID 9478004, 10484410, 10662833, 11294880, 12379639, 12381379 and 2 more]; AKR1A1 [PMID 9478004, 10484410, 10662833, 11294880, 12009299, 12379639 and 2 more]; AKR1B1 [PMID 9478004, 10484410, 10662833, 11294880, 12009299, 12379639 and 2 more]; ALDH1A3 [PMID 5498429, 9478004, 10484410, 10662833, 11294880, 12379639 and 1 more]; ALDH3A1 [PMID 5498429, 9478004, 10484410, 10662833, 11294880, 12379639 and 1 more]; ALDH3B1 [PMID 5498429, 9478004, 10484410, 10662833, 11294880, 12379639 and 1 more]; ALDH3B2 [PMID 5498429, 9478004, 10484410, 10662833, 11294880, 12379639 and 1 more]; AMPD1 [PMID 1400401, 2345176, 9478004, 10484410, 10662833, 11294880 and 2 more]; AMPD2 [PMID 1400401, 2345176, 9478004, 10484410, 10662833, 11294880 and 2 more]; AMPD3 [PMID 1400401, 2345176, 9478004, 10484410, 10662833, 11294880 and 2 more]; AOC1 [PMID 2051998, 3111885, 7040832, 8920635, 9119395, 9131641 and 15 more]; AOC2 [PMID 4156831, 8255365, 8920635, 9478004, 9653080, 9924972 and 11 more]; AOC3 [PMID 2051998, 3111885, 4156831, 7040832, 8255365, 8920635 and 22 more]; ATP1A1 [PMID 2430951, 2477373, 2559024, 2838329, 8798450, 8833915 and 19 more]; ATP1A2 [PMID 2430951, 2477373, 2559024, 2838329, 8798450, 8833915 and 19 more]; ATP1A3 [PMID 2430951, 2477373, 2559024, 2838329, 8798450, 8833915 and 19 more]; ATP1A4 [PMID 2430951, 2477373, 2559024, 2838329, 8798450, 8833915 and 19 more]; ATP1B1 [PMID 2430951, 2477373, 2559024, 2838329, 8798450, 8833915 and 19 more]; ATP1B2 [PMID 2430951, 2477373, 2559024, 2838329, 8798450, 8833915 and 19 more]; ATP1B3 [PMID 2430951, 2477373, 2559024, 2838329, 8798450, 8833915 and 19 more]; ATP1B4 [PMID 8833915, 9159180, 9478004, 10456317, 10484410, 10662833 and 3 more]; ATP2B1 [PMID 1309948, 2457808, 2844759, 5961668, 6218823, 7876199 and 60 more]; ATP2B3 [PMID 1309948, 2457808, 2844759, 5961668, 6218823, 7876199 and 60 more]; ATP2B4 [PMID 1309948, 2457808, 2844759, 5961668, 6218823, 7876199 and 60 more]; ATP4A [PMID 1656976, 2160952, 7900835, 8045293, 9478004, 9856482 and 7 more].
SLC24A2 catalyses a step that follows the step catalysed by ATP4B [PMID 1656976, 2160952, 7900835, 8045293, 9478004, 9856482 and 7 more]; CDA [PMID 7923172, 8001985, 8422236, 9478004, 10484410, 10662833 and 5 more]; CLTRN [PMID 9478004, 10484410, 10662833, 11294880, 12379639, 14770312 and 5 more]; CTH [PMID 6461656, 9478004, 10484410, 10662833, 10727430, 11294880 and 3 more]; DCTD [PMID 7642519, 7685356, 9478004, 10484410, 10662833, 11294880 and 2 more]; FTCD [PMID 9478004, 10484410, 10662833, 11294880, 12379639, 14697341 and 1 more]; GDA [PMID 9478004, 10075721, 10484410, 10662833, 11294880, 12379639 and 1 more]; GMPR [PMID 8188226, 9478004, 10484410, 10662833, 11294880, 12009299 and 2 more]; GMPR2 [PMID 8188226, 9478004, 10484410, 10662833, 11294880, 12009299 and 2 more]; GNPDA1 [PMID 9478004, 9714720, 10484410, 10662833, 11294880, 12379639 and 1 more]; GNPDA2 [PMID 9478004, 9714720, 10484410, 10662833, 11294880, 12379639 and 1 more]; HAL [PMID 8530107, 9478004, 10484410, 10662833, 11294880, 12379639 and 1 more]; HIBCH [PMID 3888072, 9478004, 10484410, 10662833, 11294880, 12379639 and 1 more]; HMBS [PMID 2875434, 9478004, 10484410, 10662833, 11294880, 12379639 and 1 more]; IDH1 [PMID 319948, 894284, 3003502, 4436326, 5114531, 9478004 and 5 more]; IDH2 [PMID 319948, 894284, 3003502, 4436326, 5114531, 9478004 and 5 more]; MAOA [PMID 4156831, 8255365, 8920635, 9478004, 9653080, 9924972 and 11 more]; MAOB [PMID 4156831, 8255365, 8920635, 9478004, 9653080, 9924972 and 11 more]; PNPO [PMID 6380540, 9478004, 10484410, 10662833, 11294880, 12379639 and 1 more]; RHBG [PMID 1417776, 8595899, 9478004, 10444453, 10484410, 10662833 and 7 more]; RPIA [PMID 6403048, 9478004, 10484410, 10662833, 11294880, 12072962 and 4 more]; RRM1 [PMID 1324004, 2206910, 9478004, 10484410, 10662833, 11294880 and 8 more]; RRM2 [PMID 1324004, 2206910, 9478004, 10484410, 10662833, 11294880 and 8 more]; RRM2B [PMID 1324004, 2206910, 9478004, 10484410, 10662833, 11294880 and 8 more]; SDS [PMID 9478004, 10484410, 10662833, 11294880, 12361482, 12379639 and 1 more].
SLC24A2 catalyses a step that follows the step catalysed by SLC10A2 [PMID 6469982, 7592981, 8132774, 9109432, 9478004, 10484410 and 6 more]; SLC12A1 [PMID 7629105, 8640224, 9478004, 9856482, 10484410, 10617769 and 8 more]; SLC12A3 [PMID 8528245, 8670281, 8812482, 9478004, 10484410, 10662833 and 4 more]; SLC12A4 [PMID 8663127, 9478004, 10187864, 10347194, 10484410, 10600773 and 7 more]; SLC12A5 [PMID 8663127, 9478004, 10187864, 10347194, 10484410, 10600773 and 7 more]; SLC12A6 [PMID 8663127, 9478004, 10187864, 10347194, 10484410, 10600773 and 7 more]; SLC12A7 [PMID 8663127, 9478004, 10187864, 10347194, 10484410, 10600773 and 7 more]; SLC13A1 [PMID 9478004, 10484410, 10662833, 10811962, 11161786, 11294880 and 2 more]; SLC13A2 [PMID 8946005, 8967342, 9478004, 10484410, 10662833, 11294880 and 4 more]; SLC13A3 [PMID 9478004, 10099705, 10484410, 10662833, 10794676, 11294880 and 2 more]; SLC13A4 [PMID 9478004, 10484410, 10535998, 10662833, 11294880, 12379639 and 2 more]; SLC13A5 [PMID 8946005, 8967342, 9478004, 10484410, 10662833, 11294880 and 4 more]; SLC17A1 [PMID 8815811, 9478004, 10484410, 10662833, 11294880, 12379639 and 4 more]; SLC17A2 [PMID 8815811, 9478004, 10484410, 10662833, 11294880, 12379639 and 4 more]; SLC17A3 [PMID 8815811, 9478004, 10484410, 10662833, 11294880, 12379639 and 4 more]; SLC17A4 [PMID 8815811, 9478004, 10484410, 10662833, 11294880, 12379639 and 4 more]; SLC1A1 [PMID 7914198, 9478004, 10484410, 10662833, 11294880, 12379639 and 2 more]; SLC1A2 [PMID 7521911, 9478004, 10484410, 10662833, 11294880, 12379639 and 2 more]; SLC1A4 [PMID 9478004, 10484410, 10662833, 11294880, 11824937, 12379639 and 3 more]; SLC1A5 [PMID 8702519, 9478004, 10484410, 10662833, 11294880, 12379639 and 2 more]; SLC1A6 [PMID 9478004, 10484410, 10662833, 11294880, 12379639, 14530974 and 1 more]; SLC1A7 [PMID 9478004, 10484410, 10662833, 11294880, 12379639, 14530974 and 1 more]; SLC20A1 [PMID 8041748, 8815811, 9478004, 10484410, 10662833, 11294880 and 6 more]; SLC22A5 [PMID 9478004, 10484410, 10662833, 10747860, 10891391, 10930503 and 7 more]; SLC23A1 [PMID 9478004, 10471399, 10484410, 10556483, 10556521, 10631088 and 8 more].
SLC24A2 catalyses a step that follows the step catalysed by SLC24A3 [PMID 9478004, 10484410, 10662833, 11294880, 12379639, 14770312]; SLC25A20 [PMID 9478004, 10484410, 10662833, 10823827, 11294880, 12379639 and 1 more]; SLC27A2 [PMID 9478004, 10479480, 10484410, 10662833, 11294880, 12379639 and 3 more]; SLC27A3 [PMID 9478004, 9878842, 10484410, 10662833, 11294880, 12379639 and 3 more]; SLC27A4 [PMID 9478004, 9878842, 10484410, 10662833, 11294880, 12379639 and 3 more]; SLC27A5 [PMID 9478004, 10479480, 10484410, 10662833, 11294880, 12379639 and 3 more]; SLC28A2 [PMID 9435697, 9478004, 10484410, 10662833, 11294880, 12379639 and 2 more]; SLC28A3 [PMID 9478004, 10484410, 10662833, 11294880, 12379639, 12856181 and 1 more]; SLC34A2 [PMID 8815811, 9478004, 10484410, 10610722, 10662833, 11294880 and 7 more]; SLC34A3 [PMID 8815811, 9478004, 10484410, 10662833, 11294880, 12379639 and 4 more]; SLC38A1 [PMID 1348489, 1376926, 7534987, 8954799, 9478004, 10391915 and 15 more]; SLC38A2 [PMID 1348489, 7534987, 8954799, 9478004, 10484410, 10662833 and 13 more]; SLC38A3 [PMID 9478004, 10484410, 10662833, 10823827, 11294880, 12379639 and 3 more]; SLC38A4 [PMID 1348489, 1376926, 7534987, 8954799, 9478004, 10391915 and 15 more]; SLC38A5 [PMID 9478004, 10484410, 10662833, 10823827, 11294880, 12379639 and 3 more]; SLC3A1 [PMID 9478004, 10484410, 10662833, 11294880, 12379639, 14770310 and 1 more]; SLC3A2 [PMID 1348489, 1376926, 7534987, 8954799, 9478004, 10391915 and 15 more]; SLC4A10 [PMID 9478004, 10484410, 10662833, 11294880, 12379639, 14722772 and 1 more]; SLC4A7 [PMID 9235899, 9478004, 9651366, 9856482, 10347222, 10362779 and 15 more]; SLC4A8 [PMID 9478004, 10484410, 10662833, 11133997, 11294880, 12379639 and 2 more]; SLC5A1 [PMID 1372904, 2490366, 7537337, 7789985, 8063771, 8559252 and 16 more]; SLC5A10 [PMID 1372904, 1415574, 7537337, 7789985, 8282810, 9478004 and 9 more]; SLC5A11 [PMID 1372904, 7537337, 7789985, 9478004, 10484410, 10662833 and 7 more]; SLC5A12 [PMID 1372904, 1415574, 7537337, 7789985, 8282810, 9478004 and 9 more]; SLC5A2 [PMID 1372904, 1415574, 7537337, 7789985, 8282810, 9478004 and 9 more].
SLC24A2 catalyses a step that follows the step catalysed by SLC5A3 [PMID 1372904, 1415574, 2490366, 7537337, 7789985, 8063771 and 20 more]; SLC5A5 [PMID 1372904, 2490366, 7537337, 7789985, 8063771, 8559252 and 14 more]; SLC5A7 [PMID 9478004, 10484410, 10662833, 11027560, 11068039, 11294880 and 3 more]; SLC5A9 [PMID 1372904, 1415574, 7537337, 7789985, 8282810, 9478004 and 10 more]; SLC6A1 [PMID 9478004, 10484410, 10662833, 11294880, 12379639, 12719981 and 1 more]; SLC6A11 [PMID 9478004, 10484410, 10662833, 11294880, 12379639, 12719981 and 1 more]; SLC6A12 [PMID 9478004, 10484410, 10662833, 11294880, 12379639, 12719981 and 1 more]; SLC6A13 [PMID 9478004, 10484410, 10662833, 11294880, 12379639, 12719981 and 1 more]; SLC6A14 [PMID 1348489, 1376926, 7534987, 8954799, 9478004, 10391915 and 18 more]; SLC6A2 [PMID 9478004, 10484410, 10662833, 11294880, 12379639, 12719981 and 1 more]; SLC6A20 [PMID 9478004, 10484410, 10662833, 11294880, 12379639, 14770312 and 5 more]; SLC6A3 [PMID 9478004, 10484410, 10662833, 11294880, 12379639, 12719981 and 1 more]; SLC6A4 [PMID 9478004, 10484410, 10662833, 11294880, 12379639, 12719981 and 1 more]; SLC6A5 [PMID 9478004, 10484410, 10662833, 11294880, 12379639, 12719981 and 1 more]; SLC6A6 [PMID 1324004, 2206910, 8010975, 9478004, 10484410, 10662833 and 8 more]; SLC6A7 [PMID 9478004, 10484410, 10662833, 11294880, 12379639, 12719981 and 1 more]; SLC6A8 [PMID 7953292, 9478004, 10484410, 10662833, 11294880, 12379639 and 2 more]; SLC7A1 [PMID 1348489, 1376926, 7534987, 8954799, 9478004, 10391915 and 15 more]; SLC7A2 [PMID 1348489, 1376926, 7534987, 8954799, 9478004, 10391915 and 15 more]; SLC7A3 [PMID 1348489, 1376926, 7534987, 8954799, 9478004, 10391915 and 15 more]; SLC7A5 [PMID 9478004, 10484410, 10662833, 11294880, 12379639, 14770309 and 2 more]; SLC7A6 [PMID 9478004, 10484410, 10662833, 11294880, 11546643, 12379639 and 4 more]; SLC7A7 [PMID 9478004, 10484410, 10662833, 11294880, 11546643, 12379639 and 3 more]; SLC7A9 [PMID 9478004, 10484410, 10662833, 11294880, 12379639, 12811560 and 1 more]; SLC8A2 [PMID 2484986, 9478004, 10484410, 10662833, 11294880, 12379639 and 2 more].
SLC24A2 catalyses a step that follows the step catalysed by SLC9A1 [PMID 2536298, 2581505, 7631746, 7759094, 8199403, 8595899 and 9 more]; SLC9A2 [PMID 2536298, 2581505, 7631746, 7759094, 8199403, 8595899 and 9 more]; SLC9A3 [PMID 2536298, 2581505, 7631746, 7759094, 8199403, 8595899 and 9 more]; SLC9A4 [PMID 2536298, 2581505, 7631746, 7759094, 8199403, 8595899 and 9 more]; SLC9A7 [PMID 9478004, 10484410, 10662833, 11279194, 11294880, 12379639 and 2 more]; SLC9A8 [PMID 9478004, 10484410, 10662833, 11279194, 11294880, 12379639 and 2 more].
SLC24A2 catalyses a step that precedes the step catalysed by AKR1A1 [PMID 9478004, 10484410, 10662833, 11294880, 12009299, 12379639 and 2 more]; AKR1B1 [PMID 9478004, 10484410, 10662833, 11294880, 12009299, 12379639 and 2 more]; ATP1A1 [PMID 2430951, 2477373, 2559024, 2838329, 8798450, 8833915 and 19 more]; ATP1A2 [PMID 2430951, 2477373, 2559024, 2838329, 8798450, 8833915 and 19 more]; ATP1A3 [PMID 2430951, 2477373, 2559024, 2838329, 8798450, 8833915 and 19 more]; ATP1A4 [PMID 2430951, 2477373, 2559024, 2838329, 8798450, 8833915 and 19 more]; ATP1B1 [PMID 2430951, 2477373, 2559024, 2838329, 8798450, 8833915 and 19 more]; ATP1B2 [PMID 2430951, 2477373, 2559024, 2838329, 8798450, 8833915 and 19 more]; ATP1B3 [PMID 2430951, 2477373, 2559024, 2838329, 8798450, 8833915 and 19 more]; ATP1B4 [PMID 8833915, 9159180, 9478004, 10456317, 10484410, 10662833 and 3 more]; ATP2B1 [PMID 1309948, 2457808, 2844759, 5961668, 6218823, 7876199 and 60 more]; ATP2B3 [PMID 1309948, 2457808, 2844759, 5961668, 6218823, 7876199 and 60 more]; ATP2B4 [PMID 1309948, 2457808, 2844759, 5961668, 6218823, 7876199 and 60 more]; ATP4A [PMID 1656976, 2160952, 7900835, 8045293, 9478004, 9856482 and 7 more]; ATP4B [PMID 1656976, 2160952, 7900835, 8045293, 9478004, 9856482 and 7 more]; CLTRN [PMID 9478004, 10484410, 10662833, 11294880, 12379639, 14770312 and 5 more]; CTPS1 [PMID 9478004, 10484410, 10662833, 11294880, 12379639, 14770312]; DCTD [PMID 7642519, 7685356, 9478004, 10484410, 10662833, 11294880 and 2 more]; GLUL [PMID 9478004, 10484410, 10662833, 11294880, 12379639, 14770312]; HIBCH [PMID 3888072, 9478004, 10484410, 10662833, 11294880, 12379639 and 1 more]; LGSN [PMID 9478004, 10484410, 10662833, 11294880, 12379639, 14770312]; PNPO [PMID 6380540, 9478004, 10484410, 10662833, 11294880, 12379639 and 1 more]; RHBG [PMID 1417776, 8595899, 9478004, 10444453, 10484410, 10662833 and 7 more]; RPIA [PMID 6403048, 9478004, 10484410, 10662833, 11294880, 12072962 and 4 more]; RRM1 [PMID 1324004, 2206910, 9478004, 10484410, 10662833, 11294880 and 8 more].
SLC24A2 catalyses a step that precedes the step catalysed by RRM2 [PMID 1324004, 2206910, 9478004, 10484410, 10662833, 11294880 and 8 more]; RRM2B [PMID 1324004, 2206910, 9478004, 10484410, 10662833, 11294880 and 8 more]; SLC10A2 [PMID 6469982, 7592981, 8132774, 9109432, 9478004, 10484410 and 6 more]; SLC12A1 [PMID 7629105, 8640224, 9355073, 9478004, 9585600, 9856482 and 10 more]; SLC12A3 [PMID 8528245, 8670281, 8812482, 9478004, 10484410, 10662833 and 4 more]; SLC12A4 [PMID 8663127, 9478004, 10187864, 10347194, 10484410, 10600773 and 7 more]; SLC12A5 [PMID 8663127, 9478004, 10187864, 10347194, 10484410, 10600773 and 7 more]; SLC12A6 [PMID 8663127, 9478004, 10187864, 10347194, 10484410, 10600773 and 7 more]; SLC12A7 [PMID 8663127, 9478004, 10187864, 10347194, 10484410, 10600773 and 7 more]; SLC13A1 [PMID 9478004, 10484410, 10662833, 10811962, 11161786, 11294880 and 2 more]; SLC13A2 [PMID 8946005, 8967342, 9478004, 10484410, 10662833, 11294880 and 4 more]; SLC13A3 [PMID 9478004, 10099705, 10484410, 10662833, 10794676, 11294880 and 2 more]; SLC13A4 [PMID 9478004, 10484410, 10535998, 10662833, 11294880, 12379639 and 2 more]; SLC13A5 [PMID 8946005, 8967342, 9478004, 10484410, 10662833, 11294880 and 4 more]; SLC17A1 [PMID 8815811, 9478004, 10484410, 10662833, 11294880, 12379639 and 4 more]; SLC17A2 [PMID 8815811, 9478004, 10484410, 10662833, 11294880, 12379639 and 4 more]; SLC17A3 [PMID 8815811, 9478004, 9856482, 10484410, 10662833, 11294880 and 8 more]; SLC17A4 [PMID 8815811, 9478004, 10484410, 10662833, 11294880, 12379639 and 4 more]; SLC1A1 [PMID 7914198, 9478004, 10484410, 10662833, 11294880, 12379639 and 2 more]; SLC1A2 [PMID 7521911, 9478004, 10484410, 10662833, 11294880, 12379639 and 2 more]; SLC1A4 [PMID 9478004, 10484410, 10662833, 11294880, 11824937, 12379639 and 3 more]; SLC1A5 [PMID 8702519, 9478004, 10484410, 10662833, 11294880, 12379639 and 2 more]; SLC1A6 [PMID 9478004, 10484410, 10662833, 11294880, 12379639, 14530974 and 1 more]; SLC1A7 [PMID 9478004, 10484410, 10662833, 11294880, 12379639, 14530974 and 1 more]; SLC20A1 [PMID 8041748, 8815811, 9478004, 10484410, 10662833, 11294880 and 6 more].
SLC24A2 catalyses a step that precedes the step catalysed by SLC22A5 [PMID 9478004, 10484410, 10662833, 10747860, 10891391, 10930503 and 7 more]; SLC23A1 [PMID 9478004, 10471399, 10484410, 10556483, 10556521, 10631088 and 8 more]; SLC24A3 [PMID 9478004, 10484410, 10662833, 11294880, 12379639, 14770312]; SLC25A20 [PMID 9478004, 10484410, 10662833, 10823827, 11294880, 12379639 and 1 more]; SLC27A2 [PMID 9478004, 10479480, 10484410, 10662833, 11294880, 12379639 and 3 more]; SLC27A3 [PMID 9478004, 9878842, 10484410, 10662833, 11294880, 12379639 and 3 more]; SLC27A4 [PMID 9478004, 9878842, 10484410, 10662833, 11294880, 12379639 and 3 more]; SLC27A5 [PMID 9478004, 10479480, 10484410, 10662833, 11294880, 12379639 and 3 more]; SLC28A2 [PMID 9435697, 9478004, 10484410, 10662833, 11294880, 12379639 and 2 more]; SLC28A3 [PMID 9478004, 10484410, 10662833, 11294880, 12379639, 12856181 and 1 more]; SLC34A2 [PMID 8815811, 9478004, 10484410, 10610722, 10662833, 11294880 and 7 more]; SLC34A3 [PMID 8815811, 9478004, 10484410, 10662833, 11294880, 12379639 and 4 more]; SLC38A1 [PMID 1348489, 1376926, 7534987, 8954799, 9478004, 10391915 and 15 more]; SLC38A2 [PMID 1348489, 7534987, 8954799, 9478004, 10484410, 10662833 and 13 more]; SLC38A3 [PMID 9478004, 10484410, 10662833, 10823827, 11294880, 12379639 and 3 more]; SLC38A4 [PMID 1348489, 1376926, 7534987, 8954799, 9478004, 10391915 and 15 more]; SLC38A5 [PMID 9478004, 10484410, 10662833, 10823827, 11294880, 12379639 and 3 more]; SLC3A1 [PMID 9478004, 10484410, 10662833, 11294880, 12379639, 14770310 and 1 more]; SLC3A2 [PMID 1348489, 1376926, 7534987, 8954799, 9478004, 10391915 and 15 more]; SLC4A10 [PMID 9478004, 10484410, 10662833, 11294880, 12379639, 14722772 and 1 more]; SLC4A7 [PMID 9235899, 9478004, 9651366, 9856482, 10347222, 10362779 and 15 more]; SLC4A8 [PMID 9478004, 10484410, 10662833, 11133997, 11294880, 12379639 and 2 more]; SLC5A1 [PMID 1372904, 2490366, 7537337, 7789985, 8063771, 8559252 and 16 more]; SLC5A10 [PMID 1372904, 1415574, 7537337, 7789985, 8282810, 9478004 and 9 more]; SLC5A11 [PMID 1372904, 7537337, 7789985, 9478004, 10484410, 10662833 and 7 more].
SLC24A2 catalyses a step that precedes the step catalysed by SLC5A12 [PMID 1372904, 1415574, 7537337, 7789985, 8282810, 9478004 and 9 more]; SLC5A2 [PMID 1372904, 1415574, 7537337, 7789985, 8282810, 9478004 and 9 more]; SLC5A3 [PMID 1372904, 1415574, 2490366, 7537337, 7789985, 8063771 and 20 more]; SLC5A5 [PMID 1372904, 2490366, 7537337, 7789985, 8063771, 8559252 and 14 more]; SLC5A7 [PMID 9478004, 10484410, 10662833, 11027560, 11068039, 11294880 and 3 more]; SLC5A9 [PMID 1372904, 1415574, 7537337, 7789985, 8282810, 9478004 and 10 more]; SLC6A1 [PMID 9478004, 10484410, 10662833, 11294880, 12379639, 12719981 and 1 more]; SLC6A11 [PMID 9478004, 10484410, 10662833, 11294880, 12379639, 12719981 and 1 more]; SLC6A12 [PMID 9478004, 10484410, 10662833, 11294880, 12379639, 12719981 and 1 more]; SLC6A13 [PMID 9478004, 10484410, 10662833, 11294880, 12379639, 12719981 and 1 more]; SLC6A14 [PMID 1348489, 1376926, 7534987, 8954799, 9478004, 10391915 and 18 more]; SLC6A2 [PMID 9478004, 10484410, 10662833, 11294880, 12379639, 12719981 and 1 more]; SLC6A20 [PMID 9478004, 10484410, 10662833, 11294880, 12379639, 14770312 and 5 more]; SLC6A3 [PMID 9478004, 10484410, 10662833, 11294880, 12379639, 12719981 and 1 more]; SLC6A4 [PMID 9478004, 10484410, 10662833, 11294880, 12379639, 12719981 and 1 more]; SLC6A5 [PMID 9478004, 10484410, 10662833, 11294880, 12379639, 12719981 and 1 more]; SLC6A6 [PMID 1324004, 2206910, 8010975, 9478004, 10484410, 10662833 and 8 more]; SLC6A7 [PMID 9478004, 10484410, 10662833, 11294880, 12379639, 12719981 and 1 more]; SLC6A8 [PMID 7953292, 9478004, 10484410, 10662833, 11294880, 12379639 and 2 more]; SLC7A1 [PMID 1348489, 1376926, 7534987, 8954799, 9478004, 10391915 and 15 more]; SLC7A2 [PMID 1348489, 1376926, 7534987, 8954799, 9478004, 10391915 and 15 more]; SLC7A3 [PMID 1348489, 1376926, 7534987, 8954799, 9478004, 10391915 and 15 more]; SLC7A5 [PMID 9478004, 10484410, 10662833, 11294880, 12379639, 14770309 and 2 more]; SLC7A6 [PMID 9478004, 10484410, 10662833, 11294880, 11546643, 12379639 and 4 more]; SLC7A7 [PMID 9478004, 10484410, 10662833, 11294880, 11546643, 12379639 and 3 more].
SLC24A2 catalyses a step that precedes the step catalysed by SLC7A9 [PMID 9478004, 10484410, 10662833, 11294880, 12379639, 12811560 and 1 more]; SLC8A2 [PMID 2484986, 9478004, 10484410, 10662833, 11294880, 12379639 and 2 more]; SLC9A1 [PMID 2536298, 2581505, 7631746, 7759094, 8199403, 8595899 and 9 more]; SLC9A2 [PMID 2536298, 2581505, 7631746, 7759094, 8199403, 8595899 and 9 more]; SLC9A3 [PMID 2536298, 2581505, 7631746, 7759094, 8199403, 8595899 and 9 more]; SLC9A4 [PMID 2536298, 2581505, 7631746, 7759094, 8199403, 8595899 and 9 more]; SLC9A7 [PMID 9478004, 9856482, 10484410, 10662833, 11279194, 11294880 and 6 more]; SLC9A8 [PMID 9478004, 9856482, 10484410, 10662833, 11279194, 11294880 and 5 more].
SLC24A2 controls transport of the chemical Sodium [PMID 9478004, 10484410, 10662833, 11294880, 12379639, 14770312]; ammonium [PMID 9478004, 10484410, 10662833, 11294880, 12379639, 14770312]; calcium(2+) [PMID 9478004, 9856482, 10484410, 10662833, 11294880, 12379639 and 3 more]; potassium(1+) [PMID 9478004, 9856482, 10484410, 10662833, 11294880, 12379639 and 3 more].